POMT2 (Homo sapiens): relations recorded in Comparative Toxicogenomics Database
Pathway Commons computed the links between genes from records about chemicals. Many just mean that two genes share a chemical or a treatment in the cited papers.

POMT2 has its expression controlled by NOG [PMID 27188386].
POMT2 is affected by FR900359 [PMID 37730182]; aflatoxin B1 [PMID 30157460]; benzo[a]pyrene [PMID 30157460]; cisplatin [PMID 27392435]; dorsomorphin [PMID 27188386]; doxorubicin [PMID 16404146]; quercitrin [PMID 25193878]; sodium arsenite [PMID 30528433]; valproic acid [PMID 25979313, 26272509, 27188386, 29154799].